CDK5R1: pathway-derived functional interactions
Reactome functional interaction network. Organism: Homo sapiens.

- CDK5R1 acts on [activation] MAP2K1, NDEL1, NR3C1, PPP1R1B.
- CDK5R1 acts on [catalysis, same complex, shared input] CRMP1, DPYSL2, DPYSL3, DPYSL4, DPYSL5.
- CDK5R1 acts on [catalysis] CDC25A, CDC25B, FOXO3, GOLGA2, JUN, LMNA, LMNB1, PRDX1, PRDX2, TP53.
- CDK5R1 inhibits (-) [inhibition] YWHAE.
- CDK5R1 is acted on by [activation] RAC1.
- CDK5R1 is acted on by [catalysis, same complex, shared input] FYN, NRP1, PLXNA1, PLXNA2, PLXNA3, PLXNA4, SEMA3A.
- CDK5R1 is acted on by [catalysis] GSK3B.
- CDK5R1 is functionally linked, without direction, to [catalysis, inhibition] CAPN1, CAPN2, CAPNS1, CAPNS2, CDC25C.
- CDK5R1 is functionally linked, without direction, to [same complex, same reaction, shared input] CDK5.
- CDK5R1 is functionally linked, without direction, to [same complex, same reaction] MAPK3.
- CDK5R1 is functionally linked, without direction, to [same complex, shared input] BDNF, CDK4, NTRK2.
- CDK5R1 is functionally linked, without direction, to [same reaction] CDK5R2.
- CDK5R1 is inhibited by (-) [inhibition] CAST.